Target: PCGF5
Organism: Homo sapiens
Identifier: Q86SE9
Protein name: Polycomb group RING finger protein 5

Regulation collected from pathway and interaction resources:
BIRC6+RPS27A complex activates PCGF5 [SIGNOR; PMID 34199813]
BIRC6+UBA52 complex activates PCGF5 [SIGNOR; PMID 34199813]
BIRC6+UBB complex activates PCGF5 [SIGNOR; PMID 34199813]
BIRC6+UBC complex activates PCGF5 [SIGNOR; PMID 34199813]
RPS27A+UBE2A complex activates PCGF5 [SIGNOR; PMID 34199813]
RPS27A+UBE2B complex activates PCGF5 [SIGNOR; PMID 34199813]
RPS27A+UBE2C complex activates PCGF5 [SIGNOR; PMID 34199813]
RPS27A+UBE2D1 complex activates PCGF5 [SIGNOR; PMID 34199813]
RPS27A+UBE2D2 complex activates PCGF5 [SIGNOR; PMID 34199813]
RPS27A+UBE2D3 complex activates PCGF5 [SIGNOR; PMID 34199813]
RPS27A+UBE2D4 complex activates PCGF5 [SIGNOR; PMID 34199813]
RPS27A+UBE2E1 complex activates PCGF5 [SIGNOR; PMID 34199813]
RPS27A+UBE2E2 complex activates PCGF5 [SIGNOR; PMID 34199813]
RPS27A+UBE2E3 complex activates PCGF5 [SIGNOR; PMID 34199813]
RPS27A+UBE2G1 complex activates PCGF5 [SIGNOR; PMID 34199813]
RPS27A+UBE2G2 complex activates PCGF5 [SIGNOR; PMID 34199813]
RPS27A+UBE2H complex activates PCGF5 [SIGNOR; PMID 34199813]
RPS27A+UBE2I complex activates PCGF5 [SIGNOR; PMID 34199813]
RPS27A+UBE2J1 complex activates PCGF5 [SIGNOR; PMID 34199813]
RPS27A+UBE2J2 complex activates PCGF5 [SIGNOR; PMID 34199813]
RPS27A+UBE2K complex activates PCGF5 [SIGNOR; PMID 34199813]
RPS27A+UBE2L3 complex activates PCGF5 [SIGNOR; PMID 34199813]
RPS27A+UBE2L5 complex activates PCGF5 [SIGNOR; PMID 34199813]
RPS27A+UBE2L6 complex activates PCGF5 [SIGNOR; PMID 34199813]
RPS27A+UBE2M complex activates PCGF5 [SIGNOR; PMID 34199813]
RPS27A+UBE2N complex activates PCGF5 [SIGNOR; PMID 34199813]
RPS27A+UBE2NL complex activates PCGF5 [SIGNOR; PMID 34199813]
RPS27A+UBE2Q1 complex activates PCGF5 [SIGNOR; PMID 34199813]
RPS27A+UBE2Q2 complex activates PCGF5 [SIGNOR; PMID 34199813]
RPS27A+UBE2R2 complex activates PCGF5 [SIGNOR; PMID 34199813]
RPS27A+UBE2S complex activates PCGF5 [SIGNOR; PMID 34199813]
RPS27A+UBE2T complex activates PCGF5 [SIGNOR; PMID 34199813]
RPS27A+UBE2U complex activates PCGF5 [SIGNOR; PMID 34199813]
RPS27A+UBE2V1 complex activates PCGF5 [SIGNOR; PMID 34199813]
RPS27A+UBE2V2 complex activates PCGF5 [SIGNOR; PMID 34199813]
RPS27A+UBE2W complex activates PCGF5 [SIGNOR; PMID 34199813]
RPS27A+UBE2Z complex activates PCGF5 [SIGNOR; PMID 34199813]
UBA52+UBE2A complex activates PCGF5 [SIGNOR; PMID 34199813]
UBA52+UBE2B complex activates PCGF5 [SIGNOR; PMID 34199813]
UBA52+UBE2C complex activates PCGF5 [SIGNOR; PMID 34199813]
UBA52+UBE2D1 complex activates PCGF5 [SIGNOR; PMID 34199813]
UBA52+UBE2D2 complex activates PCGF5 [SIGNOR; PMID 34199813]
UBA52+UBE2D3 complex activates PCGF5 [SIGNOR; PMID 34199813]
UBA52+UBE2D4 complex activates PCGF5 [SIGNOR; PMID 34199813]
UBA52+UBE2E1 complex activates PCGF5 [SIGNOR; PMID 34199813]
UBA52+UBE2E2 complex activates PCGF5 [SIGNOR; PMID 34199813]
UBA52+UBE2E3 complex activates PCGF5 [SIGNOR; PMID 34199813]
UBA52+UBE2G1 complex activates PCGF5 [SIGNOR; PMID 34199813]
UBA52+UBE2G2 complex activates PCGF5 [SIGNOR; PMID 34199813]
UBA52+UBE2H complex activates PCGF5 [SIGNOR; PMID 34199813]
UBA52+UBE2I complex activates PCGF5 [SIGNOR; PMID 34199813]
UBA52+UBE2J1 complex activates PCGF5 [SIGNOR; PMID 34199813]
UBA52+UBE2J2 complex activates PCGF5 [SIGNOR; PMID 34199813]
UBA52+UBE2K complex activates PCGF5 [SIGNOR; PMID 34199813]
UBA52+UBE2L3 complex activates PCGF5 [SIGNOR; PMID 34199813]
UBA52+UBE2L5 complex activates PCGF5 [SIGNOR; PMID 34199813]
UBA52+UBE2L6 complex activates PCGF5 [SIGNOR; PMID 34199813]
UBA52+UBE2M complex activates PCGF5 [SIGNOR; PMID 34199813]
UBA52+UBE2N complex activates PCGF5 [SIGNOR; PMID 34199813]
UBA52+UBE2NL complex activates PCGF5 [SIGNOR; PMID 34199813]
UBA52+UBE2Q1 complex activates PCGF5 [SIGNOR; PMID 34199813]
UBA52+UBE2Q2 complex activates PCGF5 [SIGNOR; PMID 34199813]
UBA52+UBE2R2 complex activates PCGF5 [SIGNOR; PMID 34199813]
UBA52+UBE2S complex activates PCGF5 [SIGNOR; PMID 34199813]
UBA52+UBE2T complex activates PCGF5 [SIGNOR; PMID 34199813]
UBA52+UBE2U complex activates PCGF5 [SIGNOR; PMID 34199813]
UBA52+UBE2V1 complex activates PCGF5 [SIGNOR; PMID 34199813]
UBA52+UBE2V2 complex activates PCGF5 [SIGNOR; PMID 34199813]
UBA52+UBE2W complex activates PCGF5 [SIGNOR; PMID 34199813]
UBA52+UBE2Z complex activates PCGF5 [SIGNOR; PMID 34199813]
UBB+UBE2A complex activates PCGF5 [SIGNOR; PMID 34199813]
UBB+UBE2B complex activates PCGF5 [SIGNOR; PMID 34199813]
UBB+UBE2C complex activates PCGF5 [SIGNOR; PMID 34199813]
UBB+UBE2D1 complex activates PCGF5 [SIGNOR; PMID 34199813]
UBB+UBE2D2 complex activates PCGF5 [SIGNOR; PMID 34199813]
UBB+UBE2D3 complex activates PCGF5 [SIGNOR; PMID 34199813]
UBB+UBE2D4 complex activates PCGF5 [SIGNOR; PMID 34199813]
UBB+UBE2E1 complex activates PCGF5 [SIGNOR; PMID 34199813]
UBB+UBE2E2 complex activates PCGF5 [SIGNOR; PMID 34199813]
UBB+UBE2E3 complex activates PCGF5 [SIGNOR; PMID 34199813]
UBB+UBE2G1 complex activates PCGF5 [SIGNOR; PMID 34199813]
UBB+UBE2G2 complex activates PCGF5 [SIGNOR; PMID 34199813]
UBB+UBE2H complex activates PCGF5 [SIGNOR; PMID 34199813]
UBB+UBE2I complex activates PCGF5 [SIGNOR; PMID 34199813]
UBB+UBE2J1 complex activates PCGF5 [SIGNOR; PMID 34199813]
UBB+UBE2J2 complex activates PCGF5 [SIGNOR; PMID 34199813]
UBB+UBE2K complex activates PCGF5 [SIGNOR; PMID 34199813]
UBB+UBE2L3 complex activates PCGF5 [SIGNOR; PMID 34199813]
UBB+UBE2L5 complex activates PCGF5 [SIGNOR; PMID 34199813]
UBB+UBE2L6 complex activates PCGF5 [SIGNOR; PMID 34199813]
UBB+UBE2M complex activates PCGF5 [SIGNOR; PMID 34199813]
UBB+UBE2N complex activates PCGF5 [SIGNOR; PMID 34199813]
UBB+UBE2NL complex activates PCGF5 [SIGNOR; PMID 34199813]
UBB+UBE2Q1 complex activates PCGF5 [SIGNOR; PMID 34199813]
UBB+UBE2Q2 complex activates PCGF5 [SIGNOR; PMID 34199813]
UBB+UBE2R2 complex activates PCGF5 [SIGNOR; PMID 34199813]
UBB+UBE2S complex activates PCGF5 [SIGNOR; PMID 34199813]
UBB+UBE2T complex activates PCGF5 [SIGNOR; PMID 34199813]
UBB+UBE2U complex activates PCGF5 [SIGNOR; PMID 34199813]
UBB+UBE2V1 complex activates PCGF5 [SIGNOR; PMID 34199813]
UBB+UBE2V2 complex activates PCGF5 [SIGNOR; PMID 34199813]
UBB+UBE2W complex activates PCGF5 [SIGNOR; PMID 34199813]
UBB+UBE2Z complex activates PCGF5 [SIGNOR; PMID 34199813]
UBC+UBE2A complex activates PCGF5 [SIGNOR; PMID 34199813]
UBC+UBE2B complex activates PCGF5 [SIGNOR; PMID 34199813]
UBC+UBE2C complex activates PCGF5 [SIGNOR; PMID 34199813]
UBC+UBE2D1 complex activates PCGF5 [SIGNOR; PMID 34199813]
UBC+UBE2D2 complex activates PCGF5 [SIGNOR; PMID 34199813]
UBC+UBE2D3 complex activates PCGF5 [SIGNOR; PMID 34199813]
UBC+UBE2D4 complex activates PCGF5 [SIGNOR; PMID 34199813]
UBC+UBE2E1 complex activates PCGF5 [SIGNOR; PMID 34199813]
UBC+UBE2E2 complex activates PCGF5 [SIGNOR; PMID 34199813]
UBC+UBE2E3 complex activates PCGF5 [SIGNOR; PMID 34199813]
UBC+UBE2G1 complex activates PCGF5 [SIGNOR; PMID 34199813]
UBC+UBE2G2 complex activates PCGF5 [SIGNOR; PMID 34199813]
UBC+UBE2H complex activates PCGF5 [SIGNOR; PMID 34199813]
UBC+UBE2I complex activates PCGF5 [SIGNOR; PMID 34199813]
UBC+UBE2J1 complex activates PCGF5 [SIGNOR; PMID 34199813]
UBC+UBE2J2 complex activates PCGF5 [SIGNOR; PMID 34199813]
UBC+UBE2K complex activates PCGF5 [SIGNOR; PMID 34199813]
UBC+UBE2L3 complex activates PCGF5 [SIGNOR; PMID 34199813]
UBC+UBE2L5 complex activates PCGF5 [SIGNOR; PMID 34199813]
UBC+UBE2L6 complex activates PCGF5 [SIGNOR; PMID 34199813]
UBC+UBE2M complex activates PCGF5 [SIGNOR; PMID 34199813]
UBC+UBE2N complex activates PCGF5 [SIGNOR; PMID 34199813]
UBC+UBE2NL complex activates PCGF5 [SIGNOR; PMID 34199813]
UBC+UBE2Q1 complex activates PCGF5 [SIGNOR; PMID 34199813]
UBC+UBE2Q2 complex activates PCGF5 [SIGNOR; PMID 34199813]
UBC+UBE2R2 complex activates PCGF5 [SIGNOR; PMID 34199813]
UBC+UBE2S complex activates PCGF5 [SIGNOR; PMID 34199813]
UBC+UBE2T complex activates PCGF5 [SIGNOR; PMID 34199813]
UBC+UBE2U complex activates PCGF5 [SIGNOR; PMID 34199813]
UBC+UBE2V1 complex activates PCGF5 [SIGNOR; PMID 34199813]
UBC+UBE2V2 complex activates PCGF5 [SIGNOR; PMID 34199813]
UBC+UBE2W complex activates PCGF5 [SIGNOR; PMID 34199813]
UBC+UBE2Z complex activates PCGF5 [SIGNOR; PMID 34199813]
FOXP3 (Forkhead box protein P3) regulates transcription of PCGF5 [HTRIdb; PMID 20554955]
hsa-miR-373-3p targets the mRNA of PCGF5 [miRecords; PMID 15685193]
hsa-miR-92a-3p targets the mRNA of PCGF5 [miRTarBase; PMID 23622248]
Binding partners, no direction known: AUTS2 [HINT, IntAct; PMID 25519132, 33961781]; CBX8 [HINT, IntAct; PMID 21282530, 26496610]; RING1 [HINT, HuRI, IntAct, Lit-BM-17; PMID 33961781, 22493164, 32296183, 26186194, 27705803]; RNF2 [HINT, InnateDB, IntAct, Lit-BM-17; PMID 25519132, 26151332, 33961781, 24457600, 22493164, 26186194, 27705803]

Intercellular roles and location: intracellular